# N1a-N1b:*-C5a:C8y-C8y
KEGG reaction class RC00416 (atom-type changes at the reaction centre, the different atoms and the matched atoms)

[Substrate-product pairs]
Anthranilate / N-Benzoylanthranilate
Anthranilate / N-Malonylanthranilate
Aniline / Anilide
Aniline / Acetanilide
Aniline / N5-Phenyl-L-glutamine
4-Nitroaniline / N-Benzoyl-D-arginine-4-nitroanilide
3,4-Dichloroaniline / N-(3,4-Dichlorophenyl)-malonamate
5-Ureido-4-imidazole carboxylate / 5-Amino-4-imidazole carboxylate
Lidocaine / 2,6-Dimethylaniline
2,6-Dimethylaniline / Monoethylglycinexylidide
2,6-Dimethylaniline / Glycinexylidide
3-Amino-4,7-dihydroxycoumarin / 8-Demethylnovobiocic acid
3-Amino-4,7-dihydroxycoumarin / 5-[[(4,7-Dihydroxy-2-oxo-2H-1-benzopyran-3-yl)amino]carbonyl]-4-methyl-1H-pyrrole-3-carboxylate
3-Amino-4,7-dihydroxy-8-chlorocoumarin / Chlorobiocic acid
2,4-Diamino-6-nitrotoluene / 4-Acetamido-2-amino-6-nitrotoluene
tRNA adenine / N6-L-Threonylcarbamoyladenine in tRNA

[Reactions]
Malonyl-CoA + Anthranilate <=> CoA + N-Malonylanthranilate (R00989)
Anilide + H2O <=> Carboxylate + Aniline (R01862)
Acetyl-CoA + Aniline <=> CoA + Acetanilide (R02387)
Benzoyl-CoA + Anthranilate <=> CoA + N-Benzoylanthranilate (R02453)
Malonyl-CoA + 3,4-Dichloroaniline <=> CoA + N-(3,4-Dichlorophenyl)-malonamate (R04050)
N-Benzoyl-D-arginine-4-nitroanilide + H2O <=> N-Benzoyl-D-arginine + 4-Nitroaniline (R04113)
5-Ureido-4-imidazole carboxylate + H2O <=> 5-Amino-4-imidazole carboxylate + Ammonia + CO2 (R04857)
3-Amino-4,7-dihydroxy-8-chlorocoumarin + 3-Dimethylallyl-4-hydroxybenzoate <=> Chlorobiocic acid (R06776)
3-Methylpyrrole-2,4-dicarboxylic acid + 3-Amino-4,7-dihydroxycoumarin + ATP <=> 5-[[(4,7-Dihydroxy-2-oxo-2H-1-benzopyran-3-yl)amino]carbonyl]-4-methyl-1H-pyrrole-3-carboxylate + AMP + Diphosphate (R06777)
2,4-Diamino-6-nitrotoluene + Acetyl-CoA <=> 4-Acetamido-2-amino-6-nitrotoluene + CoA (R08036)
Monoethylglycinexylidide + H2O <=> 2,6-Dimethylaniline + N-Ethylglycine (R08295)
Glycinexylidide <=> 2,6-Dimethylaniline (R08299)
Lidocaine + H2O <=> 2,6-Dimethylaniline + N,N-Diethylglycine (R08300)
ATP + 3-Dimethylallyl-4-hydroxybenzoate + 3-Amino-4,7-dihydroxycoumarin <=> AMP + Diphosphate + 8-Demethylnovobiocic acid (R10453)
L-Threonylcarbamoyladenylate + tRNA adenine <=> AMP + N6-L-Threonylcarbamoyladenine in tRNA (R10648)
ATP + L-Glutamate + Aniline <=> ADP + Orthophosphate + N5-Phenyl-L-glutamine (R10772)
N5-Phenyl-L-glutamine + H2O <=> L-Glutamate + Aniline (R11561)

[Pathways]
Purine metabolism (rn00230)
Novobiocin biosynthesis (rn00401)
Phenazine biosynthesis (rn00405)
Nitrotoluene degradation (rn00633)
Drug metabolism - cytochrome P450 (rn00982)
Metabolic pathways (rn01100)
Biosynthesis of secondary metabolites (rn01110)
Microbial metabolism in diverse environments (rn01120)

[Orthologs]
arylamine N-acetyltransferase [EC:2.3.1.5] (K00622)
N6-L-threonylcarbamoyladenine synthase [EC:2.3.1.234] (K01409)
8-demethylnovobiocic acid synthase [EC:6.3.1.15] (K12709)
bifunctional N6-L-threonylcarbamoyladenine synthase / protein kinase Bud32 [EC:2.3.1.234 2.7.11.1] (K15904)
gamma-glutamylanilide hydrolase [EC:3.5.1.123] (K21287)
N-octanoylanthranilate hydrolase [EC:3.5.1.-] (K29173)
